Organism: Staphylococcus aureus (strain bovine RF122 / ET3-1)

Member: GTP 3',8-cyclase, gene moaA (SAB2140c), UniProt Q2YYS8, EC 4.1.99.22
  GTP + AH2 + S-adenosyl-L-methionine = (8S)-3',8-cyclo-7,8-dihydroguanosine 5'-triphosphate + 5'-deoxyadenosine + L-methionine + A + H(+) [RHEA:49576]
  Cofactors: [4Fe-4S] cluster
  Function: Catalyzes the cyclization of GTP to (8S)-3',8-cyclo-7,8-dihydroguanosine 5'-triphosphate.
  Evidence for the pathway: by sequence model
Member: Cyclic pyranopterin monophosphate synthase, gene moaC (SAB2146), UniProt Q2YYS2, EC 4.6.1.17
  (8S)-3',8-cyclo-7,8-dihydroguanosine 5'-triphosphate = cyclic pyranopterin phosphate + diphosphate [RHEA:49580]
  Evidence for the pathway: by sequence model

Pathway: molybdopterin biosynthesis (cofactor biosynthesis) in Staphylococcus aureus (strain bovine RF122 / ET3-1).
